Organism: Homo sapiens

Regulation collected from pathway and interaction resources:
APP (Amyloid-beta precursor protein) acts on [this gene product] [AlzPathway, CellChatDB, CellPhoneDB, CellTalkDB, IntAct; PMID 18332244, 24523320, 24833601, 16174740, 16407538, 25643321, 32814053]
LRPAP1 (Alpha-2-macroglobulin receptor-associated protein) acts on [this gene product] [BioGRID, CellTalkDB, Cellinker, EMBRACE, Fantom5, HINT, HPRD, ICELLNET, IntAct, Ramilowski2015, connectomeDB2020, iTALK; PMID 11557679, 8940146, 11294867, 17326667, 26858303, 33961781, 89]
ROCK2 (Rho-associated protein kinase 2) acts on [this gene product] [PhosphoSite, REACH, Sparser, dbPTM, iPTMnet; PMID 20015111, 21147781, 22621900, 23264752, 31892243]
APOE (Apolipoprotein E) activates [this gene product] [CellTalkDB, EMBRACE, Fantom5, HINT, HPMR, Ramilowski2015, SIGNOR, Wang, connectomeDB2020, iTALK; PMID 11294867, 17326667, 11557679]
CCN6 (Cellular communication network factor 6) acts on [this gene product] [CellTalkDB; PMID 32103204]
CLCF1 (Cardiotrophin-like cytokine factor 1) acts on [this gene product] [Cellinker; PMID 26858303]
CRLF1 (Cytokine receptor-like factor 1) acts on [this gene product] [Cellinker; PMID 26858303]
MDK (Midkine) acts on [this gene product] [CellTalkDB; PMID 32103204]
MYC (Myc proto-oncogene protein) inhibits [this gene product] [SPIKE; PMID 17093053]
AR (Androgen receptor) regulates transcription of [this gene product] [HTRIdb; PMID 20610535]
STAT6 (Signal transducer and activator of transcription 6) regulates transcription of [this gene product] [PAZAR; PMID 21828071]
Phosphorylation at Ser2206 by ROCK2 [PhosphoSite, REACH, Sparser, dbPTM; PMID 22621900, 23264752, 31892243, 21147781]
Binding partners, no direction known: GGA1 [BioGRID, DOMINO, HINT, HPRD, IntAct, Lit-BM-17, SPIKE; PMID 17855360, 11821067, 20015111, 26053850, 30679749]; GGA2 [DOMINO, HINT, HPRD, IntAct, Lit-BM-17, SPIKE; PMID 11821067, 30679749, 32814053]; [this gene product] [HINT, IntAct; PMID 11294867, 25643321, 35196630, 23333276, 26858303, 28265003]

Intercellular roles and location: adhesion, cell adhesion, cell surface, extracellular, intracellular, ligand, plasma membrane, plasma membrane transmembrane, secreted, transmembrane, transmembrane predicted

Target: SORL1
Identifier: Q92673
Protein name: Sortilin-related receptor